EC 1.14.14 (BRENDA)
MetaCyc pathways: (+)-pisatin biosynthesis; (9Z)-tricosene biosynthesis; 2,4,5-trichlorophenoxyacetate degradation; 2-hydroxyparaconate and itatartarate biosynthesis; 3beta-hydroxysesquiterpene lactone biosynthesis; 6'-deoxychalcone metabolism; 6,7,4'-trihydroxyisoflavone biosynthesis; 6-methoxypodophyllotoxin biosynthesis; Amaryllidacea alkaloids biosynthesis; T-2 toxin biosynthesis; abscisic acid degradation to 7'-hydroxyabscisate; abscisic acid degradation to neophaseic acid; actinorhodin biosynthesis; aflatrem biosynthesis; alkane oxidation; alpha-cyclopiazonate detoxification; alpha-linolenate metabolites biosynthesis; alpha-tomatine biosynthesis; anditomin biosynthesis; arabidopyrone biosynthesis; arachidonate metabolites biosynthesis; atranorin biosynthesis; aucuparin biosynthesis; avenacin A-1 biosynthesis; brassicicene C biosynthesis; brassinosteroids inactivation; calonectrin biosynthesis; camptothecin biosynthesis; carbon disulfide oxidation III (metazoa); chaetoglobosin A biosynthesis; chelerythrine biosynthesis; clorobiocin biosynthesis; coumarins biosynthesis (engineered); deoxynivalenol biosynthesis; digitoxigenin biosynthesis; diphyllin biosynthesis; docosahexaenoate metabolites biosynthesis; domoic acid biosynthesis; ecdysone and 20-hydroxyecdysone biosynthesis; ecdysteroid metabolism (arthropods); ethanol degradation III; eupatolitin 3-O-glucoside biosynthesis; ferulate and sinapate biosynthesis; free phenylpropanoid acid biosynthesis; fumiquinazoline D biosynthesis; gibberellin biosynthesis III (early C-13 hydroxylation); gibberellin biosynthesis IV (Gibberella fujikuroi); gibberellin inactivation III (epoxidation); gliotoxin biosynthesis; glucosinolate biosynthesis from tryptophan; glycyrrhetinate biosynthesis; gossypol biosynthesis; harzianum A and trichodermin biosynthesis; hydroxycinnamic acid serotonin amides biosynthesis; icosapentaenoate metabolites biosynthesis; isopimaric acid biosynthesis; leporin B biosynthesis; lolitrem B biosynthesis; meleagrin biosynthesis; momilactone A biosynthesis; neoxaline biosynthesis; nicotine biosynthesis; nicotine degradation V; nivalenol biosynthesis; oryzalexin D and E biosynthesis; papaverine biosynthesis; patulin biosynthesis; paxilline and diprenylpaxilline biosynthesis; phenylpropanoid biosynthesis; phytocassanes biosynthesis, shared reactions; pterocarpan phytoalexins modification (maackiain, medicarpin, pisatin, phaseollin); rosmarinic acid biosynthesis I; salicylate biosynthesis III; salvigenin biosynthesis; sanguinarine and macarpine biosynthesis; saponin biosynthesis III; solasodine and soladulcidine biosynthesis; spermidine hydroxycinnamic acid conjugates biosynthesis; stellatic acid biosynthesis; sterigmatocystin biosynthesis; stipitatate biosynthesis; suberin monomers biosynthesis; superpathway of nicotine biosynthesis; superpathway of pterocarpan biosynthesis (via formononetin); taxol biosynthesis; tenellin biosynthesis; thalianol and derivatives biosynthesis; trans-zeatin biosynthesis; versicolorin B biosynthesis
KEGG pathways: Arachidonic acid metabolism; Biosynthesis of secondary metabolites; Biosynthesis of type II polyketide products; Caffeine metabolism; Chlorocyclohexane and chlorobenzene degradation; Drug metabolism - cytochrome P450; Drug metabolism - other enzymes; Indole alkaloid biosynthesis; Linoleic acid metabolism; Metabolism of xenobiotics by cytochrome P450; Microbial metabolism in diverse environments; Retinol metabolism; Steroid hormone biosynthesis